Norleucine
Mus musculus, Comparative Toxicogenomics Database, MeSH D009646

Effects on cell and tissue processes:
- [bisphenol A affects amino acid metabolic process] which results in decreased abundance of Norleucine, in Plasma (PMID 36432690)
- [[bisphenol A co-treated with Resveratrol co-treated with Corn Oil] affects amino acid metabolic process] which results in decreased abundance of Norleucine, in Plasma (PMID 36432690)
- [Podophyllotoxin affects amino acid metabolic process] which results in increased abundance of Norleucine, in Heart (PMID 39706312)
